MYBBP1A (MYB binding protein 1a)
Homo sapiens, TRRUST v2

Content: regulatory links found by sentence-based text mining and checked by hand

Targets, direction not stated (1):
- SFTPB (surfactant protein B): PMID 11274148
